transmembrane protein 26
KEGG ortholog K29013
Symbol: TMEM26

## Genes in model organisms
Homo sapiens (human): TMEM26
Drosophila melanogaster (fruit fly): CG14238
Rattus norvegicus (rat): Tmem26
